Organism: Homo sapiens
Source: scConnect, family

Members (6):
1. CYSLTR1, CYSLTR2, FPR2, LTB4R, LTB4R2, OXER1

Category: Leukotriene receptors